A framework for graft formation in Arabidopsis thaliana
Plant grafting: insights into tissue regeneration. Charles W. Melnyk. Regeneration (Oxf). 2017 Feb;4(1):3-14. PMC5350079, F4

A framework for graft formation in Arabidopsis thaliana. Upon cutting, auxin, cytokinin, and sugar transport are blocked at the graft junction and a wound healing pathway is activated. The WIND1 pathway activates and produces callus whereas auxin response proteins (TIR1, AFBs, AXR1, ALF4) below the graft junction perceive scion‐derived auxin to promote vascular connection (Iwase et al., ; Melnyk et al., ). Vascular tissues divide and differentiate to reconnect the vascular tissues by 8 days after grafting (Melnyk et al., ). Wound‐induced callus is found throughout the cut surface. Time‐course data taken from Yin et al. () and Melnyk et al. ().
